Zur regulon
Ralstonia metallidurans CH34, RegPrecise 3

Biological process: Zinc homeostasis
Effector: Zinc ion, (Zn2+)
Regulator family: FUR
Regulator locus tag: Rmet_0128
Regulog: Zur - Ralstonia
Regulator type: Transcription factor
Size: 5 genes in 3 operons
Method: comparative genomics reconstruction; positions are relative to the first gene's start codon

Regulated operons:
- yciC2. Sites: GAAATGCAACAAGGTTGCATTTA at -99 (score 5.6); TGTTTGCAACAATGTTGCATTAA at -71 (score 6.1). Genes: yciC2 (Rmet_1098): Putative zinc chaperone, COG0523 family.
- yciC-Rmet_0124-omr. Site: CAGTCGCAACTTTGTTGCATCAA at -34 (score 6.1). Genes: yciC (Rmet_0125): Putative zinc chaperone, COG0523 family; Rmet_0124: hypothetical transmembrane protein; omr (Rmet_0123): predicted zinc-related TonB-dependent outer membrane transporter.
- zip. Site: TTTTTGCAACATTGTTGCGTTAA at -26 (score 6.4). Genes: zip (Rmet_2621): Zinc transporter, ZIP family.
